Relations of Homo sapiens PPP1R12C in Comparative Toxicogenomics Database, through Pathway Commons
Pathway Commons computed the links between genes from records about chemicals. Many just mean that two genes share a chemical or a treatment in the cited papers.

PPP1R12C has its state changed by AQP7 [PMID 11972053, 32406909]; AQP9 [PMID 11972053, 19341753, 32406909]; AS3MT [PMID 28537708, 32406909]; CTSL [PMID 23968587, 32406909]; CXCL8 [PMID 25435355, 28238931]; GSTO1 [PMID 16930657, 32406909]; HSPA1A [PMID 25435355, 31730894]; PNP [PMID 12928150, 19248796, 32406909]; SLCO1B1 [PMID 16479312, 32406909].
PPP1R12C is affected by CGP 52608 [PMID 28238834]; FR900359 [PMID 37730182]; aristolochic acid A [PMID 33212167]; arsenite(3-) [PMID 32406909]; atrazine [PMID 22378314]; benzo[a]pyrene [PMID 25435355, 27901495]; bisphenol A [PMID 31601247]; caffeine [PMID 35688186]; cobalt dichloride [PMID 19320972]; coumarin [PMID 35688186]; doxorubicin [PMID 29803840]; fulvestrant [PMID 31601247]; ozone [PMID 35430440]; perfluorononanoic acid [PMID 25812627]; perfluorooctane-1-sulfonic acid [PMID 25812627]; perfluorooctanoic acid [PMID 25812627]; sunitinib [PMID 31533062]; urethane [PMID 28818685]; valproic acid [PMID 23527032, 28001369].
PPP1R12C is in a complex with G3BP1; RORA.